(S)-Hemiketal
KEGG compound C18356

[Properties]
Formula: C16H16O6
Exact mass: 304.0947
Mol weight: 304.29

[Reactions]
(S)-Chiral alcohol <=> (S)-Hemiketal (R09307)
(S)-Hemiketal <=> (S)-DNPA + H2O (R09308, EC 4.2.1.-)

[Pathways]
Biosynthesis of type II polyketide products (map01057)
Metabolic pathways (map01100)
Biosynthesis of secondary metabolites (map01110)

[Modules]
Dihydrokalafungin biosynthesis, octaketide => dihydrokalafungin (M00779)

[Cross-references]
PubChem: 124489030
ChEBI: 81702
